A VirHostNet 2.0 web interface short tour
VirHostNet 2.0: surfing on the web of virus/host molecular interactions data. Thibaut Guirimand, et al. Nucleic Acids Res. 2015 Jan 28;43(Database issue):D583-D587. PMC4383936, F2

A VirHostNet 2.0 web interface short tour. The purpose of our case study is to visualize molecular cross-talks between two important pathways involved in the innate immune response of the host cell. The result of such complex question is obtained step-by-step in only four consecutive queries. Step S1. From the ‘home’ page (a), enter the sentence ‘Regulation of autophagy’ in the ‘pathway’ quick-search area (b). Alternatively enter a personalized set of proteins by using the multiple proteins search (c). After few seconds of search, the loader image disappears (d) and ppi (blue edges) between the set of human proteins (blue nodes)—annotated in KEGG database as participating to autophagy function—are represented as a graph (e). A summary table (f) provides the list of proteins and the list of non-redundant and redundant ppi corresponding to the graph or its sub-selection. Step S2. After selecting all the proteins, add viral partners (red nodes) of the autophagy-related proteins by using the button panel at the top of the Cytoscape web page (g). Step S3. Then add a pin representation of the jak-STAT pathway by entering ‘Jak-STAT signaling pathway’ in the quick-search area (h). Step S4. Finally, search for molecular interactions (i.e. the putative molecular cross talks) between the autophagy, the jak-STAT signaling pathway and the set of viral proteins, by using the ‘add interactions’ button in the panel at the top of the Cytoscape page (g).
